Pathway: hexose metabolism
Organism: Haemophilus influenzae (strain ATCC 51907 / DSM 11121 / KW20 / Rd)

Class: Carbohydrate metabolism

Member: Aldose 1-epimerase, gene galM (HI_0818), UniProt P31765, EC 5.1.3.3
  alpha-D-glucose = beta-D-glucose [RHEA:10264]
  Location: Cytoplasm
  Function: Mutarotase converts alpha-aldose to the beta-anomer. It is active on D-glucose, L-arabinose, D-xylose, D-galactose, maltose and lactose (By similarity).
